(4-(m-Chlorophenylcarbamoyloxy)-2-butynyl)trimethylammonium Chloride
Oryctolagus cuniculus, Comparative Toxicogenomics Database, MeSH D008455

Interactions in context:
- (4-(m-Chlorophenylcarbamoyloxy)-2-butynyl)trimethylammonium Chloride binds to and results in increased activity of CHRM1 protein (PMID 11024498)
- brucine promotes the reaction [(4-(m-Chlorophenylcarbamoyloxy)-2-butynyl)trimethylammonium Chloride results in increased activity of CHRM1 protein] (PMID 11024498)
